two linked disacharide pentapeptide and tetrapeptide murein units (uncrosslinked, middle of chain) (cpd15510) in ModelSEED biochemistry

formula C77H121N15O42, charge -4, mass 1909.0; SMILES CC(=O)N[C@@H]1[C@@H](O[C@H](C)C(=O)N[C@@H](C)C(=O)N[C@H](CCC(=O)N[C@@H](CCC[C@@H]([NH3+])C(=O)[O-])C(=O)N[C@H](C)C(=O)N[C@H](C)C(=O)[O-])C(=O)[O-])[C@H](O[C@@H]2O[C@H](CO)[C@@H](OC3O[C@H](CO)[C@@H](O[C@@H]4O[C@H](CO)[C@@H](O)[C@H](O)[C@H]4NC(C)=O)[C@H](O[C@H](C)C(=O)N[C@@H](C)C(=O)N[C@H](CCC(=O)N[C@@H](CCC[C@@H]([NH3+])C(=O)[O-])C(=O)N[C@H](C)C(=O)[O-])C(=O)[O-])[C@H]3NC(C)=O)[C@H](O)[C@H]2NC(C)=O)[C@@H](CO)O[C@@H]1O; InChIKey GLPZZXUUUDQACI-DUDIVHCKSA-J

Synonyms: a peptidoglycan dimer with pentapeptide and tetrapeptide stems (meso-diaminopimelate containing); peptidoglycan dimer with pentapeptide and tetrapeptide stems (meso-diaminopimelate containing); two linked disaccharide pentapeptide and tetrapeptide murein units (uncrosslinked, middle of chain)

MetaCyc CPD0-2245; BiGG murein5p4p

Formed in:
- H2O + two linked disacharide pentapeptide murein units (uncrosslinked, middle of chain) <=> D-Alanine + two linked disacharide pentapeptide and tetrapeptide murein units (uncrosslinked, middle of chain) (rxn08892, EC 3.4.16.4)
Consumed in:
- H2O + two linked disacharide pentapeptide and tetrapeptide murein units (uncrosslinked, middle of chain) <=> D-Alanine + two linked disacharide tetrapeptide murein units (uncrosslinked, middle of chain) (rxn08893, EC 3.4.16.4)
- two linked disacharide pentapeptide and tetrapeptide murein units (uncrosslinked, middle of chain) => 2 H2O + two disacharide linked murein units, pentapeptide crosslinked tetrapeptide (A2pm->D-ala) (middle of chain) (rxn08897)